axin2 (ZFIN:ZDB-GENE-000403-2)
GO-CAM causal activity model. Organism: Danio rerio.

Annotated activities:
- axin2 acts causally upstream of or within heart development [PMID 30760879]
- axin2 acts causally upstream of or within dorsal/ventral pattern formation [PMID 10704853]
- axin2 acts causally upstream of or within dorsal/ventral axis specification [PMID 25335865]